Kinetic measurements of one enzymatic reaction
Bacillus halodurans: 4-hydroxybenzoyl-CoA thioesterase (EC 3.1.2.23), BH1999 (Q9KBC9). Source: The BH1999 protein of Bacillus halodurans C-125 is gentisyl-coenzyme A thioesterase (PMID 14702308).
  - forward direction; rate law Michaelis-Menten; recombinant; pH 7.5, 25 °C; Km(3-Hydroxyphenylacetyl-CoA) 0.00019 ± 2e-05 M, kcat/Km(3-Hydroxyphenylacetyl-CoA) 43 M^-1 s^-1, kcat 0.0081 ± 0.0003 s^-1, concentration(unknown compound) 7.5e-06 M
Escherichia coli: Thiolester hydrolases (EC 3.1.2), entH (P0A8Y8). Source: In vitro kinetic analysis of substrate specificity in enterobactin biosynthetic lower pathway enzymes provides insight into the biochemical function of the hot dog-fold thioesterase EntH (PMID 19119850).
  - forward direction; rate law Michaelis-Menten; recombinant; pH 7.5, 25 °C; Km(3-Hydroxyphenylacetyl-CoA) 3.7e-05 ± 1e-06 M, kcat 2.1 ± 0.5 s^-1
Homo sapiens: Thiolester hydrolases (EC 3.1.2), ACOT13 (Q9NPJ3). Source: Crystal structure of human thioesterase superfamily member 2 (PMID 16934754).
  - forward direction; tissue brain; rate law Michaelis-Menten; recombinant; pH 7.5, 25 °C; Km(3-Hydroxyphenylacetyl-CoA) 4.1e-05 ± 4e-06 M, kcat/Km(3-Hydroxyphenylacetyl-CoA) 3.5e+04 M^-1 s^-1, concentration(3-Hydroxyphenylacetyl-CoA) 8e-08 M, kcat 1.4 ± 0.1 s^-1
  - forward direction; tissue brain
Homo sapiens: palmitoyl-CoA hydrolase (EC 3.1.2.2), THEM4 (Q5T1C6). Source: The Akt C-terminal modulator protein is an acyl-CoA thioesterase of the Hotdog-Fold family (PMID 19453107).
  - forward direction
  values for mutant delta39 C-terminal His6-tag, pH 7.5, 25.0 °C: Km(3-Hydroxyphenylacetyl-CoA) 4.8e-05 M, kcat(3-Hydroxyphenylacetyl-CoA) 4.1 s^-1, kcat/Km(3-Hydroxyphenylacetyl-CoA) 8.5e+04 M^-1 s^-1
Homo sapiens: acyl-CoA hydrolase (EC 3.1.2.20), ACOT13 (Q9NPJ3). Source: The mechanisms of human hotdog-fold thioesterase 2 (hTHEM2) substrate recognition and catalysis illuminated by a structure and function based analysis (PMID 19170545).
  - forward direction; rate law Michaelis-Menten; recombinant; pH 7.5, 25 °C; kcat 1.44 ± 0.07 s^-1, kcat/Km(3-Hydroxyphenylacetyl-CoA) 4.8e+10 M^-1 s^-1, Km(3-Hydroxyphenylacetyl-CoA) 3e-05 ± 5e-06 M
  - forward direction; activated by Cl-; rate law Michaelis-Menten; recombinant; pH 7.5, 25 °C; concentration(Cl-) 0.001 M, kcat/Km(3-Hydroxyphenylacetyl-CoA) 3.1e+10 M^-1 s^-1, Km(3-Hydroxyphenylacetyl-CoA) 4.7e-05 ± 2e-06 M, kcat 1.48 ± 0.02 s^-1
  - forward direction; activated by Cl-; rate law Michaelis-Menten; recombinant; pH 7.5, 25 °C; concentration(Cl-) 0.01 M, Km(3-Hydroxyphenylacetyl-CoA) 4e-05 ± 1e-05 M, kcat/Km(3-Hydroxyphenylacetyl-CoA) 3.7e+10 M^-1 s^-1, kcat 1.5 ± 0.1 s^-1
  - forward direction; activated by Cl-; rate law Michaelis-Menten; recombinant; pH 7.5, 25 °C; concentration(Cl-) 0.05 M, kcat/Km(3-Hydroxyphenylacetyl-CoA) 3.7e+10 M^-1 s^-1, kcat 1.43 ± 0.04 s^-1, Km(3-Hydroxyphenylacetyl-CoA) 3.8e-05 ± 3e-06 M
  - forward direction; activated by Cl-; rate law Michaelis-Menten; recombinant; pH 7.5, 25 °C; Km(3-Hydroxyphenylacetyl-CoA) 3e-05 ± 6e-06 M, concentration(Cl-) 0.1 M, kcat 1.2 ± 0.06 s^-1, kcat/Km(3-Hydroxyphenylacetyl-CoA) 4e+10 M^-1 s^-1
  - forward direction; rate law Michaelis-Menten; recombinant; pH 7.5, 25 °C; Km(3-Hydroxyphenylacetyl-CoA) 4.1e-05 ± 4e-06 M, kcat/Km(3-Hydroxyphenylacetyl-CoA) 3.5e+04 M^-1 s^-1, kcat 1.4 ± 0.1 s^-1
  - forward direction; inhibited by Undecan-2-one-CoA; rate law Competitive inhibition; recombinant; pH 7.5, 25 °C; kcat 1.4 ± 0.1 s^-1, Km(3-Hydroxyphenylacetyl-CoA) 4.1e-05 ± 4e-06 M, Ki(Undecan-2-one-CoA) 3e-06 ± 2e-07 M
  - forward direction; activated by Cl-; inhibited by Undecan-2-one-CoA; rate law Competitive inhibition; recombinant; pH 7.5, 25 °C; Ki(Undecan-2-one-CoA) 3.3e-06 ± 3e-07 M, concentration(Cl-) 0.1 M
  - forward direction; inhibited by Phenylacetylmethyl-CoA; rate law Competitive inhibition; recombinant; pH 7.5, 25 °C; kcat 1.4 ± 0.1 s^-1, Ki(Phenylacetylmethyl-CoA) 0.0005 ± 0.0001 M, Km(3-Hydroxyphenylacetyl-CoA) 4.1e-05 ± 4e-06 M
  - forward direction; inhibited by desulfo-CoA; rate law Competitive inhibition; recombinant; pH 7.5, 25 °C; kcat 1.4 ± 0.1 s^-1, Km(3-Hydroxyphenylacetyl-CoA) 4.1e-05 ± 4e-06 M, Ki(desulfo-CoA) 9e-06 ± 1e-06 M
  - forward direction

Reaction: H2O + 3-Hydroxyphenylacetyl-CoA <-> Coenzyme A + 3-Hydroxyphenylacetate (SABIO-RK)